Complex: STAT3 homodimer
Species: Homo sapiens
Database: CORUM
Description: Lys685 acetylation was critical for Stat3 to form stable dimers required for cytokine-stimulated DNA binding and transcriptional regulation, to enhance transcription of cell growth-related genes, and to promote cell cycle progression in response to treatment with oncostatin M.
Functions: DNA binding; regulation of DNA-templated transcription; regulation of RNA biosynthetic process
Purification: coimmunoprecipitation
Reference: PMID 15653507

Subunits (1):
- STAT3 (signal transducer and activator of transcription 3): Signal transducer and activator of transcription 3; 2 copies
